Leukotriene A4 biosynthesis: steps and enzymes across species

Class: Lipid metabolism. Curated in 4 organisms.

Members:
- Polyunsaturated fatty acid 5-lipoxygenase (EC 1.13.11.-, 1.13.11.34), 4 proteins: (5Z,8Z,11Z,14Z)-eicosatetraenoate + O2 = leukotriene A4 + H2O; 18-HEPE + O2 = (5S)-hydroperoxy-18-hydroxy-(7E,9E,11Z,14Z,16E)-eicosapentaenoate; (18R)-hydroxy-(5Z,8Z,11Z,14Z,16E)-eicosapentaenoate + O2 = (5S)-hydroperoxy-(18R)-hydroxy-(6E,8Z,11Z,14Z,16E)-eicosapentaenoate; (18S)-hydroxy-(5Z,8Z,11Z,14Z,16E)-eicosapentaenoate + O2 = (5S)-hydroperoxy-(18S)-hydroxy-(6E,8Z,11Z,14Z,16E)-eicosapentaenoate; (5S)-hydroperoxy-(18S)-hydroxy-(6E,8Z,11Z,14Z,16E)-eicosapentaenoate = (5S,6S)-epoxy-(18S)-hydroxy-(7E,9E,11Z,14Z,16E)-eicosapentaenoate + H2O; (5S)-hydroperoxy-(18R)-hydroxy-(6E,8Z,11Z,14Z,16E)-eicosapentaenoate = (5S,6S)-epoxy-(18R)-hydroxy-(7E,9E,11Z,14Z,16E)-eicosapentaenoate + H2O; (5S)-hydroperoxy-18-hydroxy-(7E,9E,11Z,14Z,16E)-eicosapentaenoate = (5S,6S)-epoxy-18-hydroxy-(7E,9E,11Z,14Z,16E)-eicosapentaenoate + H2O; (5Z,8Z,11Z,14Z)-eicosatetraenoate + O2 = (5S)-hydroperoxy-(6E,8Z,11Z,14Z)-eicosatetraenoate; (15S)-hydroxy-(5Z,8Z,11Z,13E)-eicosatetraenoate + O2 = (5S)-hydroperoxy-(15S)-hydroxy-(6E,8Z,11Z,13E)-eicosatetraenoate; (5S)-hydroperoxy-(6E,8Z,11Z,14Z)-eicosatetraenoate = leukotriene A4 + H2O; (5Z,8Z,11Z,14Z)-eicosatetraenoate + O2 = (8S)-hydroperoxy-(5Z,9E,11Z,14Z)-eicosatetraenoate; (5Z,8Z,11Z,14Z)-eicosatetraenoate + O2 = (12S)-hydroperoxy-(5Z,8Z,10E,14Z)-eicosatetraenoate; (5Z,8Z)-eicosadienoate + O2 = (5S)-hydroperoxy-(6E,8Z)-eicosadienoate; (12S)-hydroxy-(5Z,8Z,10E,14Z)-eicosatetraenoate + O2 = (5S)-hydroperoxy-(12S)-hydroxy-(6E,8Z,10E,14Z)-eicosatetraenoate; (5Z,8Z,11Z,14Z,17Z)-eicosapentaenoate + O2 = (5S)-hydroperoxy-(6E,8Z,11Z,14Z,17Z)-eicosapentaenoate; (4Z,7Z,10Z,13Z,16Z,19Z)-docosahexaenoate + O2 = (14S)-hydroperoxy-(4Z,7Z,10Z,12E,16Z,19Z)-docosahexaenoate; (4Z,7Z,10Z,13Z,16Z,19Z)-docosahexaenoate + O2 = (7S)-hydroperoxy-(4Z,8E,10Z,13Z,16Z,19Z)-docosahexaenoate; (4Z,7Z,10Z,13Z,16Z,19Z)-docosahexaenoate + O2 = (17S)-hydroperoxy-(4Z,7Z,10Z,13Z,15E,19Z)-docosahexaenoate; (5S)-hydroperoxy-(6E,8Z,11Z,14Z,17Z)-eicosapentaenoate = leukotriene A5 + H2O
